Organisms with evidence: Isochrysis galbana, Homo sapiens
Source: MetaCyc
The source copy stores no step order; order and directions below are inferred from shared metabolites.

Steps:
1. malonyl-CoA + linoleoyl-CoA + H+ => (11Z,14Z)-3-oxoicosadienoyl-CoA + CO2 + coenzyme A (EC 2.3.1.199)
   enzyme: 3-oxo-(11Z,14Z)-icosa-11,14-dienoyl-CoA synthase [Isochrysis galbana], encoded by ASE1 (Q8W213), ASE2 (D3YQ70)
   enzyme: (11Z,14Z)-3-oxoicosadienoyl-CoA synthase [Homo sapiens], encoded by ELOVL7 (A1L3X0); located in endoplasmic reticulum membrane, endoplasmic reticulum
2. (11Z,14Z)-3-oxoicosadienoyl-CoA + NADPH + H+ => (3R,11Z,14Z)-3-hydroxyicosadienoyl-CoA + NADP+ (EC 1.1.1.330)
   no enzyme is linked to this step in the database
3. (3R,11Z,14Z)-3-hydroxyicosadienoyl-CoA => (2E,11Z,14Z)-icosatrienoyl-CoA + H2O (EC 4.2.1.134)
   enzyme: enoyl-CoA hydratase (peroxisomal multifunctional enzyme type 2), gene not recorded
4. (2E,11Z,14Z)-icosatrienoyl-CoA + NADPH + H+ => (11Z,14Z)-icosadienoyl-CoA + NADP+ (EC 1.3.1.93)
   no enzyme is linked to this step in the database
5. (11Z,14Z)-icosadienoyl-CoA + oxygen + 2 ferrocytochrome b5 + 2 H+ => dihomo γ-linolenoyl-CoA + 2 H2O + 2 ferricytochrome b5 (EC 1.14.19.-)
   enzyme: (11Z,14Z)-icosa-11,14-dienoyl-CoA 8-desaturase [Homo sapiens], encoded by FADS2 (O95864); located in endoplasmic reticulum membrane, plasma membrane (sensu Animalia)
6. dihomo γ-linolenoyl-CoA + oxygen + 2 ferrocytochrome b5 + 2 H+ => arachidonoyl-CoA + 2 H2O + 2 ferricytochrome b5 (EC 1.14.19.44)
   enzyme: icosatrienoyl-CoA 5-desaturase [Homo sapiens], encoded by FADS1 (O60427)

Genes (5): ASE1, ASE2, ELOVL7, FADS2, FADS1

This is the pathway arachidonate biosynthesis V (8-detaturase, mammals)

Identifier: PWY-7725
Pathway class: Arachidonate Biosynthesis
Expected taxonomic range: Eukaryota
Key reactions: (11Z,14Z)-icosa-11,14-dienoyl-CoA 8-desaturase; icosatrienoyl-CoA 5-desaturase
